Organism: Homo sapiens

Regulation collected from pathway and interaction resources:
1. EGFR (Epidermal growth factor receptor) activates [this gene product] [HINT, HPRD, IntAct, Lit-BM-17, PhosphoPoint, PhosphoSite, SIGNOR, SPIKE, Sparser, dbPTM, iPTMnet, phosphoELM; PMID 15581623, 20029029, 31980649, 2457390, 3020049, 24189400, 16052208, 24782913, 24103589, 34208346, 9223619, 17081983]
2. PRKCA (Protein kinase C alpha type) activates [this gene product] [BEL-Large-Corpus, HPRD, PhosphoSite, SIGNOR, iPTMnet, phosphoELM; PMID 2457390, 88309771, 11482905, 19428336, 19625660, 27634935, 32133417, 34944403, 15212693, 24103589]
3. TRPM7 (Transient receptor potential cation channel subfamily M member 7) activates [this gene product] [HPRD, HPRD-phos, PhosphoPoint, PhosphoSite, REACH, RLIMS-P, SIGNOR, Sparser, iPTMnet, phosphoELM; PMID 15485879, 20068231, 21280599, 20180991, 20932259, 24103589, 24465463, 26218331, 33523920, 34158860]
4. SRC (Proto-oncogene tyrosine-protein kinase Src) activates [this gene product] [HPRD, NetworKIN, PhosphoPoint, PhosphoSite, SIGNOR, iPTMnet, phosphoELM; PMID 2457390, 17570479, 24103589]
5. ABL1 (Tyrosine-protein kinase ABL1) acts on [this gene product] [HPRD, PhosphoSite, SPIKE, iPTMnet, phosphoELM; PMID 2457390, 20841568]
6. FPR1 (N-formyl peptide receptor 1) acts on [this gene product] [HPMR, HPRD, Ramilowski2015, SPIKE; PMID 10882119, 16189514]
7. PRKCB (Protein kinase C beta type) activates [this gene product] [HPRD, NetworKIN, PhosphoSite, SIGNOR, iPTMnet, phosphoELM; PMID 17570479, 24103589]
8. EGF (Pro-epidermal growth factor) activates [this gene product] [BEL-Large-Corpus, Wang; PMID 17081983]
9. PRKCG (Protein kinase C gamma type) activates [this gene product] [HPRD, PhosphoSite, SIGNOR, iPTMnet, phosphoELM; PMID 24103589]
10. PRKCH (Protein kinase C eta type) activates [this gene product] [SIGNOR, iPTMnet; PMID 24103589]
11. PRKCH (PRKCH upstream open reading frame 2) activates [this gene product] [SIGNOR, iPTMnet; PMID 24103589]
12. PRKCI (Protein kinase C iota type) acts on [this gene product] [HPRD, PhosphoSite, iPTMnet, phosphoELM; PMID 2457390]
13. Signalling regulators without a cited paper, each acts on [this gene product]: A0A173G4P4 [iPTMnet]; ATM [SPIKE]; FPR2 [Ramilowski2015]; PRKACA [HPRD, PhosphoSite, iPTMnet, phosphoELM]; PRKCD, PRKCE, PRKX, PRKY [HPRD, PhosphoSite, phosphoELM]
14. Signalling regulators without a cited paper, each activates [this gene product]: FGR, HGF, NR3C1 [Wang]
15. RUNX1 (Runt-related transcription factor 1) induces transcription of [this gene product] [ExTRI, NTNU.Curated, PAZAR, DoRothEA confidence D; PMID 17464329, 20019798]
16. AR (Androgen receptor) regulates transcription of [this gene product] [HTRIdb; PMID 20610535]
17. CEBPA (CCAAT/enhancer-binding protein alpha) induces transcription of [this gene product] [ExTRI, NTNU.Curated, PAZAR, DoRothEA confidence D; PMID 17464329]
18. FOXP3 (Forkhead box protein P3) regulates transcription of [this gene product] [HTRIdb; PMID 20554955]
19. NR3C1 (Glucocorticoid receptor) induces transcription of [this gene product] [ExTRI, NTNU.Curated; PMID 17785822]
20. SPI1 (Transcription factor PU.1) represses transcription of [this gene product] [SIGNOR; PMID 19428102]
21. STAT3 (Signal transducer and activator of transcription 3) induces transcription of [this gene product] [Pavlidis2021, ReMap, DoRothEA confidence D; PMID 23295773]
22. TP53 (Cellular tumor antigen p53) induces transcription of [this gene product] [ExTRI, NTNU.Curated; PMID 18541673]
23. hsa-miR-196a-5p targets the mRNA of [this gene product] [miR2Disease, miRTarBase, miRecords, ncRDeathDB; PMID 18663355, 25523631]
24. hsa-miR-196a-3p targets the mRNA of [this gene product] [ncRDeathDB; PMID 18663355]
25. hsa-miR-221 targets the mRNA of [this gene product] [miRTarBase; PMID 23630541]
26. Small molecules without a cited paper, each acts on [this gene product]: 5743, 5755, 5865 [CancerDrugsDB]
27. Phosphorylation at Ser5 by TRPM7 [HPRD, KEA, PhosphoSite, REACH, RLIMS-P, SIGNOR, Sparser, phosphoELM; PMID 15485879, 20068231, 20180991, 20932259, 21280599, 24103589, 24465463, 26218331, 33523920, 34158860]
28. Phosphorylation at Tyr21 by EGFR [HPRD, KEA, PhosphoSite, SIGNOR, Sparser, dbPTM, phosphoELM; PMID 2457390, 3020049, 24103589, 34208346, 9223619, 17081983]; SRC [HPRD, KEA, PhosphoSite, SIGNOR, phosphoELM; PMID 2457390, 24103589]; ABL1 [HPRD, KEA, PhosphoSite, phosphoELM; PMID 2457390]
29. Phosphorylation at Thr24 by PRKCA [phosphoELM]; PRKCB [phosphoELM]; PRKCG [phosphoELM]; PRKCD [phosphoELM]; PRKCE [phosphoELM]
30. Phosphorylation at Ser27 by PRKCA [BEL-Large-Corpus, HPRD, KEA, PhosphoSite, SIGNOR, phosphoELM; PMID 2457390, 88309771, 15212693, 24103589]; PRKCB [HPRD, KEA, PhosphoSite, SIGNOR, phosphoELM; PMID 17570479, 24103589]; PRKCH [SIGNOR; PMID 24103589]; PRKCH [SIGNOR; PMID 24103589]; PRKCG [HPRD, PhosphoSite, SIGNOR, phosphoELM; PMID 24103589]; PRKCI [HPRD, KEA, PhosphoSite, phosphoELM; PMID 2457390]; PRKCD [HPRD, PhosphoSite, phosphoELM]; PRKCE [HPRD, PhosphoSite, phosphoELM]
31. Phosphorylation at Ser28 by PRKCA [PhosphoSite, phosphoELM]; PRKCB [PhosphoSite, phosphoELM]; PRKCG [PhosphoSite, phosphoELM]; PRKCD [PhosphoSite, phosphoELM]; PRKCE [PhosphoSite, phosphoELM]
32. Phosphorylation at Thr216 by SRC [SIGNOR; PMID 24103589]; PRKACA [HPRD, PhosphoSite, phosphoELM]; PRKX [HPRD, PhosphoSite, phosphoELM]; PRKY [HPRD, PhosphoSite, phosphoELM]
33. Binding partners, no direction known: ATG4B [SPIKE; PMID 20562859]; KRT8 [HPRD, SPIKE; PMID 9459484, 16189514]; S100A11 [BioGRID, HINT, HPRD, SPIKE; PMID 8557678, 12645011, 17932043, 16189514]; TGM2 [HPRD, SPIKE; PMID 1670773, 16189514]

Intercellular roles and location: adhesion, cell adhesion, cell surface, cell surface ligand, extracellular, intracellular, ligand, plasma membrane, receptor, secreted
NetPath pathways: Epidermal growth factor receptor (EGFR); Thyroid-stimulating hormone (TSH)

Target: ANXA1
Identifier: P04083
Protein name: Annexin A1